Pathway figure: Top-ranked signaling networks related to Na+/K+/2Cl- cotransporter 1 downregulation according to ingenuity pathway analysis
Paper: Role of the Na+/K+/2Cl- cotransporter NKCC1 in cell cycle progression in human esophageal squamous cell carcinoma. Atsushi Shiozaki, et al. World J Gastroenterol. 2014 Jun 14;20(22):6844-6859. PMC4051924, F5
Automatic matches of the figure's words to Homo sapiens gene names (unchecked): NCAPD3, EXO1, JDP2, PRC1, FANCD2, APC, CDC20, SPC25, BUB1, HEY, JUN, DES, CDC6, E2F2, CDC45

Caption: Top-ranked signaling networks related to Na+/K+/2Cl- cotransporter 1 downregulation according to ingenuity pathway analysis. A: This network is called “Cellular Assembly and Organization; DNA Replication, Recombination, and Repair; Cell Cycle”; B: This network is called “Cellular Assembly and Organization, Cell Cycle, DNA Replication, Recombination, and Repair”; C: This network is called “Cell Cycle; DNA Replication, Recombination, and Repair; Cancer”. Red and green indicate genes with expression levels that were higher or lower, respectively, than reference RNA levels. Genes analyzed for verification in Figure were highlighted by red circles.
